SMURF1/2 (SMAD specific E3 ubiquitin protein ligases 1 and 2)
Signalling relations curated in SPIKE. Organism: Homo sapiens.
This gene encodes a ubiquitin ligase that is specific for receptor-regulated SMAD proteins in the bone morphogenetic protein (BMP) pathway. 

Family with members: SMURF1, SMURF2
Downstream: SMURF1/2 inhibits (-) PRICKLE1 by ubiquitination [Narimatsu 2009, PMID 19379695]
Interacts with: DVL1 [PMID 19379695]